Polypeptide chain elongation in Crocosphaera subtropica (strain ATCC 51142 / BH68) (Cyanothece sp. (strain ATCC 51142))

Class: Protein biosynthesis

Member: Elongation factor P, gene efp (cce_2122), UniProt B1WNP3
  Location: Cytoplasm
  Function: Involved in peptide bond synthesis. Stimulates efficient translation and peptide-bond synthesis on native or reconstituted 70S ribosomes in vitro. Probably functions indirectly by altering the affinity of the ribosome for aminoacyl-tRNA, thus increasing their reactivity as acceptors for peptidyl transferase.
  Evidence for the pathway: by sequence model
